In the classical RAS pathway Renin, expressed from the renin gene induces cleavage of Angiotensinogen to Angiotensin I which is converted to Angiotensin II via Angiotensin converting enzyme (ACE)
Vitamin D deficiency and co-morbidities in COVID-19 patients – A fatal relationship?. Hans K. Biesalski. 2020 Aug;20:10-21. PMC7276229, F1

In the classical RAS pathway Renin, expressed from the renin gene induces cleavage of Angiotensinogen to Angiotensin I which is converted to Angiotensin II via Angiotensin converting enzyme (ACE). Ang II activates the Angiotensin 1 receptor which results in an increase of blood pressure and further effects on the vascular system. In addition, Ang II suppresses renin synthesis via AT1R. To keep the system in balance a counter regulatory pathway exists. This pathway is activated through cleavage of Ang I to Ang1–9 via ACE2 or AT2R activation or Ang II to Ang1–7 which counter regulates via Mas receptor. This helps the system to stay within a homoeostatic balance, as long as the RAS activity is controlled.

Possible Homo sapiens genes, matched automatically to the figure's text: ACE2, ACE
